Reaction: H2O + Biuret <-> NH3 + Urea-1-carboxylate (SABIO-RK)
Pathways: Atrazine degradation; Metabolic pathways; Microbial metabolism in diverse environments
KEGG Reaction: R05563

Rhizobium leguminosarum: biuret amidohydrolase (EC 3.5.1.84), biuH (Q1M7F4). Source: An unexpected vestigial protein complex reveals the evolutionary origins of an s-triazine catabolic enzyme (PMID 29523689).
  - H2O + Biuret => Urea-1-carboxylate + NH3; rate law Michaelis-Menten; recombinant; kcat/Km(Biuret) 1.5e+05 M^-1 s^-1, kcat 11.5 ± 0.2 s^-1, concentration(unknown compound) 1.1e-08 M, Km(Biuret) 8e-05 ± 7e-06 M, concentration(Biuret) 0 to 0.0007 M